Organism: Homo sapiens
Type: enzyme
EC: 3.1.3.48
Location: Cell membrane; Cytoplasm; Peripheral membrane protein; Cytoplasmic side; cytoskeleton
General function: Involved in phosphatase activity
Specific function: May act at junctions between the membrane and the cytoskeleton.
Domains: PDZ (PF00595), FERM_M (PF00373), Y_phosphatase (PF00102), FA (PF08736), FERM_C (PF09380), FERM_N (PF09379)

Reactions:
Protein tyrosine phosphate + Water = protein tyrosine + Phosphate (experimental data)

Associated metabolites:
Phosphate; Water

Gene Ontology:
Cellular component: cytoskeleton; cytoplasm; internal side of plasma membrane
Component: intracellular non-membrane-bounded organelle; extrinsic to membrane; cytoskeleton; non-membrane-bounded organelle; membrane part; cell part; intracellular part; cytoplasm; organelle
Function: binding; catalytic activity; hydrolase activity; phosphoric ester hydrolase activity; phosphatase activity; protein binding; phosphoprotein phosphatase activity; cytoskeletal protein binding; protein tyrosine phosphatase activity; hydrolase activity, acting on ester bonds
Molecular function: non-membrane spanning protein tyrosine phosphatase activity
Process: cellular metabolic process; phosphorus metabolic process; metabolic process; phosphate metabolic process; dephosphorylation; protein amino acid dephosphorylation

References:
PMID 14702039, PMID 15489334, PMID 8483328, PMID 1648233

Protein: Tyrosine-protein phosphatase non-receptor type 4 (gene PTPN4, UniProt P29074, HMDBP08936, locus 2q14.2); also called MEG, PTPase-MEG1, Protein-tyrosine phosphatase MEG1